Aldehyde dehydrogenase family 2 member C4 (ALDH2C4, UniProt Q56YU0)

Organism: Arabidopsis thaliana
EC: 1.2.1.3

Reactions catalysed:
Coniferyl aldehyde + Water + NADP => trans-Ferulic acid + NADPH + Hydrogen Ion
Sinapoyl aldehyde + NADP + Water => Sinapic acid + NADPH + Hydrogen Ion

Function:
Involved in ferulic acid and sinapic acid biosynthesis by oxidation of conyferylaldehyde and sinapaldehyde, respectively. Can oxidize L-lactaldehyde. Possesses activity on acetaldehyde and glycolaldehyde in vitro.